A human disease entry

## Genes
* (JLNS1) KCNQ1 (potassium voltage-gated channel subfamily Q member 1)
* (JLNS2) KCNE1 (potassium voltage-gated channel subfamily E regulatory subunit 1)

## Pathways
* Adrenergic signaling in cardiomyocytes (hsa04261)

Name of this disease: Jervell and Lange-Nielsen syndrome
KEGG disease H02091
Category: Cardiovascular disease

Jervell Lange-Nielsen syndrome (JLNS) is a rare autosomal recessive disorder with congenital deafness and long-QT syndrome. Mutations in the potassium-channel gene KVLQT1 have been identified in JLNS. Recently, mutations in KCNE1 also have been found to cause JLNS.

## Parent group
* Long QT syndrome

## Classification
* Human diseases in ICD-11 classification > 11 Diseases of the circulatory system > Cardiac arrhythmia > BC65  Cardiac arrhythmia associated with genetic disorder

## Cross-references
* ICD-11: BC65.0
* MeSH: D029593
* OMIM: 220400 612347

## References
* Chen Q et al. Homozygous deletion in KVLQT1 associated with Jervell and Lange-Nielsen syndrome. Circulation 99:1344-7 (1999) doi:10.1161/01.CIR.99.10.1344
* Duggal P et al. Mutation of the gene for IsK associated with both Jervell and Lange-Nielsen and Romano-Ward forms of Long-QT syndrome. Circulation 97:142-6 (1998) PMID:9445165
* Schulze-Bahr E et al. Autosomal recessive long-QT syndrome (Jervell Lange-Nielsen syndrome) is genetically heterogeneous. Hum Genet 100:573-6 (1997) PMID:9341873
